microcin C intermediate 2 (cpd47493) in ModelSEED biochemistry

formula C29H49N12O11S, charge 1, mass 773.84; SMILES CSCC[C@H](NC=O)C(=O)N[C@@H](CCCNC(N)=[NH2+])C(=O)N[C@H](C(=O)NCC(=O)N[C@@H](CC(N)=O)C(=O)N[C@@H](C)C(=O)NC1CC(=O)NC1=O)[C@@H](C)O; InChIKey FNTAIRHWYIGLST-UCPFXJCYSA-O

MetaCyc CPD-25926

Formed in:
- microcin C intermediate 1 => AMP + H+ + microcin C intermediate 2 (rxn57863)
- PPi + microcin C intermediate 3 => ATP + microcin C intermediate 2 (rxn59522)